Organism: Homo sapiens (Human)

Member: E3 SUMO-protein ligase CBX4, gene CBX4, UniProt O00257, EC 2.3.2.-
  Location: Cytoplasm. Nucleus. Nucleus speckle
  Function: E3 SUMO-protein ligase that catalyzes sumoylation of target proteins by promoting the transfer of SUMO from the E2 enzyme to the substrate (PubMed:12679040, PubMed:22467880, PubMed:22825850). Also acts as a histone reader, which specifically recognizes and binds histone H3 trimethylated at 'Lys-9' and 'Lys-27' (H3K9me3 and H3K27me3, respectively) via its chromo domain (By similarity). Catalyzes sumoylation of HNRNPK, a p53/TP53 transcriptional coactivator, hence indirectly regulates p53/TP53 transcriptional activation resulting in p21/CDKN1A expression (PubMed:22825850). Acts as a regulator of brown adipocyte differentiation by mediating sumoylation of PRDM16, thereby preventing PRDM16 ubiquitination and degradation (By similarity). Monosumoylates ZBTB35 (PubMed:22467880). Component of a Polycomb group (PcG) multiprotein PRC1-like complex, a complex class required to maintain the transcriptionally repressive state of many genes, including Hox genes, throughout development (PubMed:12167701, PubMed:19636380, PubMed:21282530). PcG PRC1 complex acts via chromatin remodeling and modification of histones; it mediates monoubiquitination of histone H2A 'Lys-119', rendering chromatin heritably changed in its expressibility (PubMed:12167701, PubMed:19636380, PubMed:21282530). Plays a role in the lineage differentiation of the germ layers in embryonic development (By similarity).
  Function: (Microbial infection) Plays a critical for EV71 infection through SUMOylation E3 ligase function. Enhances the stability of EV71 RNA-directed RNA polymerase by regulating its SUMOylation and 'Lys-63'-linked ubiquitination.
  Evidence for the pathway: experimental (PMID:12679040, PMID:22467880, PMID:22825850)
Member: E3 SUMO-protein ligase EGR2, gene EGR2, UniProt P11161, EC 2.3.2.-
  Location: Nucleus
  Function: Sequence-specific DNA-binding transcription factor (PubMed:17717711). Plays a role in hindbrain segmentation by regulating the expression of a subset of homeobox containing genes and in Schwann cell myelination by regulating the expression of genes involved in the formation and maintenance of myelin (By similarity). Binds to two EGR2-consensus sites EGR2A (5'-CTGTAGGAG-3') and EGR2B (5'-ATGTAGGTG-3') in the HOXB3 enhancer and promotes HOXB3 transcriptional activation (By similarity). Binds to specific DNA sites located in the promoter region of HOXA4, HOXB2 and ERBB2 (By similarity). Regulates hindbrain segmentation by controlling the expression of Hox genes, such as HOXA4, HOXB3 and HOXB2, and thereby specifying odd and even rhombomeres (By similarity). Promotes the expression of HOXB3 in the rhombomere r5 in the hindbrain (By similarity). Regulates myelination in the peripheral nervous system after birth, possibly by regulating the expression of myelin proteins, such as MPZ, and by promoting the differentiation of Schwann cells (By similarity). Involved in the development of the jaw openener musculature, probably by playing a role in its innervation through trigeminal motor neurons (By similarity). May play a role in adipogenesis, possibly by regulating the expression of CEBPB (By similarity).
  Function: E3 SUMO-protein ligase helping SUMO1 conjugation to its coregulators NAB1 and NAB2, whose sumoylation down-regulates EGR2 transcriptional activity.
Member: E3 SUMO-protein ligase KIAA1586, gene KIAA1586, UniProt Q9HCI6, EC 2.3.2.-
  Function: E3 SUMO-protein ligase; facilitates UBE2I/UBC9-mediated SUMO2 modification of target proteins (PubMed:26524493).
  Evidence for the pathway: experimental (PMID:26524493)
Member: Mitochondrial ubiquitin ligase activator of NFKB 1, gene MUL1, UniProt Q969V5, EC 2.3.2.27
  S-ubiquitinyl-[E2 ubiquitin-conjugating enzyme]-L-cysteine + [acceptor protein]-L-lysine = [E2 ubiquitin-conjugating enzyme]-L-cysteine + N(6)-ubiquitinyl-[acceptor protein]-L-lysine. PMID:18591963, PMID:21597459, PMID:22410793, PMID:28763789
  Location: Mitochondrion outer membrane; Multi-pass membrane protein. Peroxisome
  Function: E3 ubiquitin-protein ligase activity, which accepts ubiquitin from an E2 ubiquitin-conjugating enzyme in the form of a thioester and then directly transfer the ubiquitin to targeted substrates (PubMed:18591963, PubMed:19407830, PubMed:22410793). Can ubiquitinate AKT1 preferentially at 'Lys-284' involving 'Lys-48'-linked polyubiquitination and seems to be involved in regulation of Akt signaling by targeting phosphorylated Akt to proteasomal degradation (PubMed:22410793). Mediates polyubiquitination of cytoplasmic p53/TP53 at 'Lys-24' which targets TP53 for proteasomal degradation, thus reducing TP53 levels in the cytoplasm and mitochondrion (PubMed:21597459). Also involved in antiviral immunity by mediating 'Lys-63'-linked ubiquitination of STING1, promoting production of type I interferon (IFN-alpha and IFN-beta), whitout activating STING1-dependent NF-kappa-B signaling (PubMed:28763789). Proposed to preferentially act as a SUMO E3 ligase at physiological concentrations (PubMed:19407830). Involved in the modulation of innate immune defense against viruses by inhibiting RIGI-dependent antiviral response (PubMed:23399697). Can mediate RIGI sumoylation and disrupt its polyubiquitination (PubMed:23399697). Plays a role in the control of mitochondrial morphology by promoting mitochondrial fragmentation, and influences mitochondrial localization (PubMed:18207745, PubMed:18213395, PubMed:19407830). Likely to promote mitochondrial fission through negatively regulating the mitochondrial fusion proteins MFN1 and MFN2, acting in a pathway that is parallel to the PRKN/PINK1 regulatory pathway (PubMed:24898855). May also be involved in the sumoylation of the membrane fission protein DNM1L (PubMed:18207745, PubMed:19407830). Inhibits cell growth (PubMed:18591963, PubMed:22410793). When overexpressed, activates JNK through MAP3K7/TAK1 and induces caspase-dependent apoptosis (PubMed:23399697).
  Evidence for the pathway: experimental (PMID:19407830)
Member: E3 SUMO-protein ligase NSE2, gene NSMCE2, UniProt Q96MF7, EC 2.3.2.-
  Location: Nucleus. Chromosome, telomere. Nucleus, PML body
  Function: E3 SUMO-protein ligase component of the SMC5-SMC6 complex, a complex involved in DNA double-strand break repair by homologous recombination (PubMed:16055714, PubMed:16810316). Is not be required for the stability of the complex (PubMed:16055714, PubMed:16810316). The complex may promote sister chromatid homologous recombination by recruiting the SMC1-SMC3 cohesin complex to double-strand breaks (PubMed:16055714, PubMed:16810316). The complex is required for telomere maintenance via recombination in ALT (alternative lengthening of telomeres) cell lines and mediates sumoylation of shelterin complex (telosome) components which is proposed to lead to shelterin complex disassembly in ALT-associated PML bodies (APBs) (PubMed:17589526). Acts as an E3 ligase mediating SUMO attachment to various proteins such as SMC6L1 and TSNAX, the shelterin complex subunits TERF1, TERF2, TINF2 and TERF2IP, RAD51AP1, and maybe the cohesin components RAD21 and STAG2 (PubMed:16055714, PubMed:16810316, PubMed:17589526, PubMed:31400850). Required for recruitment of telomeres to PML nuclear bodies (PubMed:17589526). SUMO protein-ligase activity is required for the prevention of DNA damage-induced apoptosis by facilitating DNA repair, and for formation of APBs in ALT cell lines (PubMed:17589526). Required for sister chromatid cohesion during prometaphase and mitotic progression (PubMed:19502785).
  Evidence for the pathway: experimental (PMID:16055714, PMID:16810316, PMID:17589526, PMID:31400850)
Member: E3 SUMO-protein ligase PIAS1, gene PIAS1, UniProt O75925, EC 2.3.2.-
  Location: Nucleus. Nucleus speckle. Nucleus, PML body. Cytoplasm, cytoskeleton
  Function: Functions as an E3-type small ubiquitin-like modifier (SUMO) ligase, stabilizing the interaction between UBE2I and the substrate, and as a SUMO-tethering factor (PubMed:11583632, PubMed:11867732, PubMed:14500712, PubMed:15280358, PubMed:21965678, PubMed:36050397). Catalyzes sumoylation of various proteins, such as CEBPB, MRE11, MTA1, PTK2, PML and ZNF76 (PubMed:11583632, PubMed:11867732, PubMed:14500712, PubMed:15280358, PubMed:21965678, PubMed:36050397). Plays a crucial role as a transcriptional coregulation in various cellular pathways, including the STAT pathway, the p53 pathway and the steroid hormone signaling pathway (PubMed:11583632, PubMed:11867732). In vitro, binds A/T-rich DNA (PubMed:15133049). The effects of this transcriptional coregulation, transactivation or silencing, may vary depending upon the biological context (PubMed:11583632, PubMed:11867732, PubMed:14500712, PubMed:21965678, PubMed:36050397). Mediates sumoylation of MRE11, stabilizing MRE11 on chromatin during end resection (PubMed:36050397). Sumoylates PML (at 'Lys-65' and 'Lys-160') and PML-RAR and promotes their ubiquitin-mediated degradation (By similarity). PIAS1-mediated sumoylation of PML promotes its interaction with CSNK2A1/CK2 which in turn promotes PML phosphorylation and degradation (By similarity). Enhances the sumoylation of MTA1 and may participate in its paralog-selective sumoylation (PubMed:21965678). Plays a dynamic role in adipogenesis by promoting the SUMOylation and degradation of CEBPB (By similarity). Mediates the nuclear mobility and localization of MSX1 to the nuclear periphery, whereby MSX1 is brought into the proximity of target myoblast differentiation factor genes (By similarity). Also required for the binding of MSX1 to the core enhancer region in target gene promoter regions, independent of its sumoylation activity (By similarity). Capable of binding to the core enhancer region TAAT box in the MYOD1 gene promoter (By similarity).
  Function: (Microbial infection) Restricts Epstein-Barr virus (EBV) lytic replication by acting as an inhibitor for transcription factors involved in lytic gene expression (PubMed:29262325). The virus can use apoptotic caspases to antagonize PIAS1-mediated restriction and express its lytic genes (PubMed:29262325).
Member: E3 SUMO-protein ligase PIAS2, gene PIAS2, UniProt O75928, EC 2.3.2.-
  Location: Nucleus speckle. Nucleus, PML body. Nucleus
  Function: Functions as an E3-type small ubiquitin-like modifier (SUMO) ligase, stabilizing the interaction between UBE2I and the substrate, and as a SUMO-tethering factor. Plays a crucial role as a transcriptional coregulator in various cellular pathways, including the STAT pathway, the p53 pathway and the steroid hormone signaling pathway. The effects of this transcriptional coregulation, transactivation or silencing may vary depending upon the biological context and the PIAS2 isoform studied. However, it seems to be mostly involved in gene silencing. Binds to sumoylated ELK1 and enhances its transcriptional activity by preventing recruitment of HDAC2 by ELK1, thus reversing SUMO-mediated repression of ELK1 transactivation activity. Isoform PIAS2-beta, but not isoform PIAS2-alpha, promotes MDM2 sumoylation. Isoform PIAS2-alpha promotes PARK7 sumoylation. Isoform PIAS2-beta promotes NCOA2 sumoylation more efficiently than isoform PIAS2-alpha. Isoform PIAS2-alpha sumoylates PML at'Lys-65' and 'Lys-160'.
Member: E3 SUMO-protein ligase PIAS3, gene PIAS3, UniProt Q9Y6X2, EC 2.3.2.-
  Location: Cytoplasm. Nucleus. Nucleus speckle
  Function: Functions as an E3-type small ubiquitin-like modifier (SUMO) ligase, stabilizing the interaction between UBE2I and the substrate, and as a SUMO-tethering factor. Plays a crucial role as a transcriptional coregulation in various cellular pathways, including the STAT pathway and the steroid hormone signaling pathway. Involved in regulating STAT3 signaling via inhibiting STAT3 DNA-binding and suppressing cell growth. Enhances the sumoylation of MTA1 and may participate in its paralog-selective sumoylation (PubMed:21965678, PubMed:9388184). Sumoylates CCAR2 which promotes its interaction with SIRT1 (PubMed:25406032). Diminishes the sumoylation of ZFHX3 by preventing the colocalization of ZFHX3 with SUMO1 in the nucleus (PubMed:24651376).
Member: E3 SUMO-protein ligase PIAS4, gene PIAS4, UniProt Q8N2W9, EC 2.3.2.27
  S-ubiquitinyl-[E2 ubiquitin-conjugating enzyme]-L-cysteine + [acceptor protein]-L-lysine = [E2 ubiquitin-conjugating enzyme]-L-cysteine + N(6)-ubiquitinyl-[acceptor protein]-L-lysine. PMID:12511558, PMID:12631292, PMID:12727872, PMID:15831457, PMID:15976810, PMID:22508508, PMID:32832608, PMID:34048572, PMID:35013556
  Location: Nucleus, PML body
  Function: Functions as an E3-type small ubiquitin-like modifier (SUMO) ligase, stabilizing the interaction between UBE2I and the substrate, and as a SUMO-tethering factor (PubMed:12511558, PubMed:12631292, PubMed:12727872, PubMed:15831457, PubMed:15976810, PubMed:22508508, PubMed:32832608). Mediates sumoylation of ALKBH5, AXIN1, CEBPA, KLF8, GATA2, PARK7, HERC2, MYB, TCF4 and RNF168 (PubMed:12223491, PubMed:12511558, PubMed:12631292, PubMed:12727872, PubMed:12750312, PubMed:15831457, PubMed:15976810, PubMed:16617055, PubMed:22508508, PubMed:34048572). Plays a crucial role as a transcriptional coregulation in various cellular pathways, including the STAT pathway, the p53/TP53 pathway, the Wnt pathway and the steroid hormone signaling pathway (PubMed:11388671). Involved in gene silencing (PubMed:11248056). In Wnt signaling, represses LEF1 and enhances TCF4 transcriptional activities through promoting their sumoylations (PubMed:12727872, PubMed:15831457). Enhances the sumoylation of MTA1 and may participate in its paralog-selective sumoylation (PubMed:21965678). Binds to AT-rich DNA sequences, known as matrix or scaffold attachment regions (MARs/SARs) (By similarity). Catalyzes conjugation of SUMO2 to KAT5 in response to DNA damage, facilitating repair of DNA double-strand breaks (DSBs) via homologous recombination (HR) (PubMed:32832608). Mediates sumoylation of PARP1 in response to PARP1 trapping to chromatin (PubMed:35013556). Mediates sumoylation of KLF8, repressing KLF8 transcriptional activity and cell cycle progression into G(1) phase (PubMed:16617055). Sumoylates ALKBH5 downstream of MAPK8/JNK1 and MAPK9/JNK2 in response to reactive oxygen species (ROS), inhibiting ALKBH5 RNA demethylase activity (PubMed:34048572).
  Evidence for the pathway: experimental (PMID:12511558, PMID:12631292, PMID:12727872, PMID:15831457, PMID:15976810, PMID:21965678, PMID:22508508, PMID:32832608, PMID:34048572, PMID:35013556)
Member: Protein PML, gene PML, UniProt P29590, EC 2.3.2.-
  Location: Nucleus. Nucleus, nucleoplasm. Cytoplasm. Nucleus, PML body. Nucleus, nucleolus. Endoplasmic reticulum membrane; Peripheral membrane protein; Cytoplasmic side. Early endosome membrane; Peripheral membrane protein; Cytoplasmic side
  Function: Functions via its association with PML-nuclear bodies (PML-NBs) in a wide range of important cellular processes, including tumor suppression, transcriptional regulation, apoptosis, senescence, DNA damage response, and viral defense mechanisms. Acts as the scaffold of PML-NBs allowing other proteins to shuttle in and out, a process which is regulated by SUMO-mediated modifications and interactions. Inhibits EIF4E-mediated mRNA nuclear export by reducing EIF4E affinity for the 5' 7-methylguanosine (m7G) cap of target mRNAs (PubMed:11500381, PubMed:11575918, PubMed:18391071). Isoform PML-4 has a multifaceted role in the regulation of apoptosis and growth suppression: activates RB1 and inhibits AKT1 via interactions with PP1 and PP2A phosphatases respectively, negatively affects the PI3K pathway by inhibiting MTOR and activating PTEN, and positively regulates p53/TP53 by acting at different levels (by promoting its acetylation and phosphorylation and by inhibiting its MDM2-dependent degradation). Isoform PML-4 also: acts as a transcriptional repressor of TBX2 during cellular senescence and the repression is dependent on a functional RBL2/E2F4 repressor complex, regulates double-strand break repair in gamma-irradiation-induced DNA damage responses via its interaction with WRN, acts as a negative regulator of telomerase by interacting with TERT, and regulates PER2 nuclear localization and circadian function. Isoform PML-6 inhibits specifically the activity of the tetrameric form of PKM. The nuclear isoforms (isoform PML-1, isoform PML-2, isoform PML-3, isoform PML-4 and isoform PML-5) in concert with SATB1 are involved in local chromatin-loop remodeling and gene expression regulation at the MHC-I locus. Isoform PML-2 is required for efficient IFN-gamma induced MHC II gene transcription via regulation of CIITA. Cytoplasmic PML is involved in the regulation of the TGF-beta signaling pathway. PML also regulates transcription activity of ELF4 and can act as an important mediator for TNF- and IFN-alpha-mediated inhibition of endothelial cell network formation and migration.
  Function: Exhibits antiviral activity against both DNA and RNA viruses. The antiviral activity can involve one or several isoform(s) and can be enhanced by the permanent PML-NB-associated protein DAXX or by the recruitment of p53/TP53 within these structures. Isoform PML-4 restricts varicella zoster virus (VZV) via sequestration of virion capsids in PML-NBs thereby preventing their nuclear egress and inhibiting formation of infectious virus particles. The sumoylated isoform PML-4 restricts rabies virus by inhibiting viral mRNA and protein synthesis. The cytoplasmic isoform PML-14 can restrict herpes simplex virus-1 (HHV-1) replication by sequestering the viral E3 ubiquitin-protein ligase ICP0 in the cytoplasm. Isoform PML-6 shows restriction activity towards human cytomegalovirus (HHV-5) and influenza A virus strains PR8(H1N1) and ST364(H3N2). Sumoylated isoform PML-4 and isoform PML-12 show antiviral activity against encephalomyocarditis virus (EMCV) by promoting nuclear sequestration of viral polymerase (P3D-POL) within PML NBs. Isoform PML-3 exhibits antiviral activity against poliovirus by inducing apoptosis in infected cells through the recruitment and the activation of p53/TP53 in the PML-NBs. Isoform PML-3 represses human foamy virus (HFV) transcription by complexing the HFV transactivator, bel1/tas, preventing its binding to viral DNA. PML may positively regulate infectious hepatitis C viral (HCV) production and isoform PML-2 may enhance adenovirus transcription. Functions as an E3 SUMO-protein ligase that sumoylates (HHV-5) immediate early protein IE1, thereby participating in the antiviral response (PubMed:20972456, PubMed:28250117). Isoforms PML-3 and PML-6 display the highest levels of sumoylation activity (PubMed:20972456, PubMed:28250117).
  Evidence for the pathway: experimental (PMID:20972456, PMID:28250117)
Member: E3 SUMO-protein ligase RanBP2, gene RANBP2, UniProt P49792, EC 2.3.2.-
  Location: Nucleus. Nucleus membrane. Nucleus, nuclear pore complex. Nucleus envelope
  Function: E3 SUMO-protein ligase which facilitates SUMO1 and SUMO2 conjugation by UBE2I (PubMed:11792325, PubMed:12032081, PubMed:15378033, PubMed:15931224, PubMed:22194619). Involved in transport factor (Ran-GTP, karyopherin)-mediated protein import via the F-G repeat-containing domain which acts as a docking site for substrates (PubMed:7775481). Binds single-stranded RNA (in vitro) (PubMed:7775481). May bind DNA (PubMed:7775481). Component of the nuclear export pathway (PubMed:10078529). Specific docking site for the nuclear export factor exportin-1 (PubMed:10078529). Inhibits EIF4E-dependent mRNA export (PubMed:22902403). Sumoylates PML at 'Lys-490' which is essential for the proper assembly of PML-NB (PubMed:22155184). Recruits BICD2 to the nuclear envelope and cytoplasmic stacks of nuclear pore complex known as annulate lamellae during G2 phase of cell cycle (PubMed:20386726). Probable inactive PPIase with no peptidyl-prolyl cis-trans isomerase activity (PubMed:20676357, PubMed:23353830).
Member: Probable E3 SUMO-protein ligase RNF212, gene RNF212, UniProt Q495C1, EC 2.3.2.-
  Location: Nucleus. Chromosome
  Function: SUMO E3 ligase that acts as a regulator of crossing-over during meiosis: required to couple chromosome synapsis to the formation of crossover-specific recombination complexes. Localizes to recombination sites and stabilizes meiosis-specific recombination factors, such as MutS-gamma complex proteins (MSH4 and MSH5) and TEX11. May mediate sumoylation of target proteins MSH4 and/or MSH5, leading to enhance their binding to recombination sites. Acts as a limiting factor for crossover designation and/or reinforcement and plays an antagonist role with CCNB1IP1/HEI10 in the regulation of meiotic recombination (By similarity).
Member: SUMO-activating enzyme subunit 1, gene SAE1, UniProt Q9UBE0
  Location: Nucleus
  Function: The heterodimer acts as an E1 ligase for SUMO1, SUMO2, SUMO3, and probably SUMO4. It mediates ATP-dependent activation of SUMO proteins followed by formation of a thioester bond between a SUMO protein and a conserved active site cysteine residue on UBA2/SAE2.
Member: Sentrin-specific protease 6, gene SENP6, UniProt Q9GZR1, EC 3.4.22.-
  Location: Nucleus
  Function: Protease that deconjugates SUMO1, SUMO2 and SUMO3 from targeted proteins. Processes preferentially poly-SUMO2 and poly-SUMO3 chains, but does not efficiently process SUMO1, SUMO2 and SUMO3 precursors. Deconjugates SUMO1 from RXRA, leading to transcriptional activation. Involved in chromosome alignment and spindle assembly, by regulating the kinetochore CENPH-CENPI-CENPK complex. Desumoylates PML and CENPI, protecting them from degradation by the ubiquitin ligase RNF4, which targets polysumoylated proteins for proteasomal degradation. Also desumoylates RPA1, thus preventing recruitment of RAD51 to the DNA damage foci to initiate DNA repair through homologous recombination.
Member: Transcription intermediary factor 1-beta, gene TRIM28, UniProt Q13263, EC 2.3.2.27
  S-ubiquitinyl-[E2 ubiquitin-conjugating enzyme]-L-cysteine + [acceptor protein]-L-lysine = [E2 ubiquitin-conjugating enzyme]-L-cysteine + N(6)-ubiquitinyl-[acceptor protein]-L-lysine. PMID:38495890
  Location: Nucleus
  Function: E3 SUMO and ubiquitin ligase that plays a pivotal role in embryonic development, genomic imprinting, and maintenance of genomic stability through repression of repetitive and retroviral elements. Also involved in DNA repair, regulation of innate immunity or cellular energy homeostasis. Acts as a scaffold for assembling transcriptional repression complexes containing methyltransferases, histone deacetylases, and chromatin remodelers. Serves as a nuclear corepressor for KRAB domain-containing zinc finger proteins (KRAB-ZFPs), mediating gene silencing by recruiting CHD3, a subunit of the nucleosome remodeling and deacetylation (NuRD) complex, and SETDB1, which methylates histone H3 at 'Lys-9' (H3K9me), leading to heterochromatin formation. In collaboration with SETDB1, is also required for H3K9me3 and silencing of endogenous and introduced retroviruses in a DNA-methylation independent-pathway (By similarity). Functions as a coactivator for CEBPB and NR3C1 (glucocorticoid receptor) in transcriptional activation of ORM1, and as a corepressor for ERBB4. Inhibits E2F1 activity by promoting E2F1-HDAC1 complex formation and preventing E2F1 acetylation. This contributes to CDKN1A/p21(CIP1) regulation and provides a partial backup to suppress E2F1-mediated apoptosis in the absence of RB1. Mediates the nuclear localization of several KRAB-ZFP transcription factors including KOX1, ZNF268, and ZNF300 among others. In association with isoform 2 of ZFP90, is required for the transcriptional repressor activity of FOXP3 and the suppressive function of regulatory T-cells (Treg) (PubMed:23543754). Required to maintain a transcriptionally repressive state of genes in undifferentiated embryonic stem cells (ESCs) (PubMed:24623306). Acts as a corepressor for ZFP568. Beyond its nuclear functions, acts as a positive regulator of type I interferon (IFN-I) signaling by promoting Lys-63-linked ubiquitination of TBK1, facilitating TBK1-IRF3 complex formation (PubMed:38495890). Mediates TRAF6 SUMOylation to regulate its nucleo-cytoplasmic shuttling and modulate activation of the canonical NF-kappa-B signaling pathway (PubMed:39920527). Facilitates SUMOylation of NLRP3, protecting it from 'Lys-48'-linked ubiquitination and proteasomal degradation and thereby enhancing inflammasome activation (PubMed:34373456).
  Function: (Microbial infection) Plays a critical role in the shutdown of lytic gene expression during the early stage of herpes virus 8 primary infection. This inhibition is mediated through interaction with herpes virus 8 protein LANA1.
  Function: (Microbial infection) Plays a positive role in SARS-CoV-2 virulence by mediating SUMOylation of nucleoprotein that promotes its RNA association leading to viral replication and innate antiviral immunity inhibition.
Member: E3 ubiquitin-protein ligase TRIM38, gene TRIM38, UniProt O00635, EC 2.3.2.27
  S-ubiquitinyl-[E2 ubiquitin-conjugating enzyme]-L-cysteine + [acceptor protein]-L-lysine = [E2 ubiquitin-conjugating enzyme]-L-cysteine + N(6)-ubiquitinyl-[acceptor protein]-L-lysine. PMID:23056470
  Location: Cytoplasm
  Evidence for the pathway: by similarity
Member: SUMO-activating enzyme subunit 2, gene UBA2, UniProt Q9UBT2, EC 2.3.2.-
  Location: Cytoplasm. Nucleus
  Function: The heterodimer acts as an E1 ligase for SUMO1, SUMO2, SUMO3, and probably SUMO4. It mediates ATP-dependent activation of SUMO proteins followed by formation of a thioester bond between a SUMO protein and a conserved active site cysteine residue on UBA2/SAE2.
Member: SUMO-conjugating enzyme UBC9, gene UBE2I, UniProt P63279, EC 2.3.2.-
  Location: Nucleus. Cytoplasm. Cytoplasm, perinuclear region
  Function: Accepts the ubiquitin-like proteins SUMO1, SUMO2, SUMO3, SUMO4 and SUMO1P1/SUMO5 from the UBLE1A-UBLE1B E1 complex and catalyzes their covalent attachment to other proteins with the help of an E3 ligase such as RANBP2, CBX4 and ZNF451. Can catalyze the formation of poly-SUMO chains. Necessary for sumoylation of FOXL2 and KAT5. Essential for nuclear architecture and chromosome segregation. Sumoylates p53/TP53 at 'Lys-386'. Mediates sumoylation of ERCC6 which is essential for its transcription-coupled nucleotide excision repair activity (PubMed:26620705). Sumoylates SHMT1 at 'Lys-38' or 'Lys-39' leading to RAN-dependent nuclear import of SHMT1 (PubMed:17446168). Also sumoylates TYMS and DHFR (PubMed:18067453).
  Evidence for the pathway: experimental (PMID:26524494)
Member: E3 SUMO-protein ligase ZBED1, gene ZBED1, UniProt O96006, EC 2.3.2.-
  Location: Nucleus, PML body. Nucleus. Nucleus, PML body
  Function: Functions as an E3-type small ubiquitin-like modifier (SUMO) ligase which sumoylates CHD3/Mi2-alpha, causing its release from DNA (PubMed:27068747). This results in suppression of CHD3/Mi2-alpha transcription repression, increased recruitment of RNA polymerase II to gene promoters and positive regulation of transcription including H1-5 and ribosomal proteins such as: RPS6, RPL10A, and RPL12 (PubMed:12663651, PubMed:17209048, PubMed:17220279, PubMed:27068747). The resulting increased transcriptional activity drives cell proliferation (PubMed:12663651, PubMed:17220279). Binds to 5'-TGTCG[CT]GA[CT]A-3' consensus sequences in gene promoters of ribosomal proteins (PubMed:12663651, PubMed:17209048, PubMed:17220279, PubMed:27068747).
  Function: (Microbial infection) Binds to human adenovirus gene promoters and contributes to transcriptional repression and virus growth inhibition during early stages of infection.
  Evidence for the pathway: experimental (PMID:27068747)
Member: E3 SUMO-protein ligase ZNF451, gene ZNF451, UniProt Q9Y4E5, EC 2.3.2.-
  Location: Nucleus. Nucleus, PML body. Nucleus, nucleoplasm
  Function: E3 SUMO-protein ligase; has a preference for SUMO2 and SUMO3 and facilitates UBE2I/UBC9-mediated sumoylation of target proteins (PubMed:26524493, PubMed:26524494). Plays a role in protein SUMO2 modification in response to stress caused by DNA damage and by proteasome inhibitors (in vitro). Required for MCM4 sumoylation (By similarity). Has no activity with SUMO1 (PubMed:26524493). Preferentially transfers an additional SUMO2 chain onto the SUMO2 consensus site 'Lys-11' (PubMed:26524493). Negatively regulates transcriptional activation mediated by the SMAD4 complex in response to TGF-beta signaling. Inhibits EP300-mediated acetylation of histone H3 at 'Lys-9' (PubMed:24324267). Plays a role in regulating the transcription of AR targets (PubMed:18656483).
  Evidence for the pathway: experimental (PMID:26524493, PMID:26524494)

Pathway: protein sumoylation (protein modification) in Homo sapiens (Human).
